Tubocurarine Drug Metabolism Action Pathway (PW145286)

Organism: Homo sapiens
Category: Drug Action

Compounds and other labels in the diagram
Tubocurarine